Organism: Homo sapiens
Type: transporter
Location: Membrane; Multi-pass membrane protein
General function: Involved in ion transmembrane transporter activity
Specific function: Sodium-ion dependent, low affinity carnitine transporter. Probably transports one sodium ion with one molecule of carnitine. Also transports organic cations such as tetraethylammonium (TEA) without the involvement of sodium. Relative uptake activity ratio of carnitine to TEA is 1.78. A key substrate of this transporter seems to be ergothioneine (ET)
Domains: Sugar_tr (PF00083)

Associated metabolites
Sodium; L-Carnitine (PMID 12181285, 14506273, 16246312, 16997449, 10215651, 11010964); Ergothioneine; Spermine (PMID 10215651); Nicotine (PMID 10215651, 10825452); Ipratropium bromide (PMID 20020740); Quinine (PMID 10215651); Cimetidine (PMID 10215651, 10825452); Guanidine (PMID 10215651); Amiloride (PMID 10825452); Testosterone (PMID 19536068); O-Desmethylverapamil (D-702) (PMID 10215651, 10825452); Quinidine (PMID 10215651); Procainamide (PMID 10215651, 10825452); Penicillin G (PMID 10215651); Desipramine (PMID 10825452); Ofloxacin (PMID 10215651); Tiotropium (PMID 20020740); Putrescine (PMID 10215651); Spermidine (PMID 10215651)

Gene Ontology
Component: intrinsic to membrane; integral to membrane; membrane part; membrane; cell part
Function: ion transmembrane transporter activity; substrate-specific transmembrane transporter activity; transmembrane transporter activity; transporter activity
Process: transmembrane transport; transport; ion transport; establishment of localization

References
PMID 15489334, PMID 15372022, PMID 9426230, PMID 15795384, PMID 10215651, PMID 14608356, PMID 12436193, PMID 15459889, PMID 15107849

Protein: Solute carrier family 22 member 4 (gene SLC22A4, UniProt Q9H015, HMDBP02439, locus 5q31.1); also called ET transporter, Ergothioneine transporter, Organic cation/carnitine transporter 1